Organism: Shewanella sp. (strain MR-4)

Member: Thiazole synthase, gene thiG (Shewmr4_1885), UniProt Q0HJ08, EC 2.8.1.10
  [ThiS sulfur-carrier protein]-C-terminal-Gly-aminoethanethioate + 2-iminoacetate + 1-deoxy-D-xylulose 5-phosphate = [ThiS sulfur-carrier protein]-C-terminal Gly-Gly + 2-[(2R,5Z)-2-carboxy-4-methylthiazol-5(2H)-ylidene]ethyl phosphate + 2 H2O + H(+) [RHEA:26297]
  Location: Cytoplasm
  Function: Catalyzes the rearrangement of 1-deoxy-D-xylulose 5-phosphate (DXP) to produce the thiazole phosphate moiety of thiamine. Sulfur is provided by the thiocarboxylate moiety of the carrier protein ThiS. In vitro, sulfur can be provided by H(2)S.
  Evidence for the pathway: by sequence model
Member: tRNA sulfurtransferase, gene thiI (Shewmr4_2726), UniProt Q0HGM0, EC 2.8.1.4
  [ThiI sulfur-carrier protein]-S-sulfanyl-L-cysteine + a uridine in tRNA + 2 reduced [2Fe-2S]-[ferredoxin] + ATP + H(+) = [ThiI sulfur-carrier protein]-L-cysteine + a 4-thiouridine in tRNA + 2 oxidized [2Fe-2S]-[ferredoxin] + AMP + diphosphate [RHEA:24176]
  [ThiS sulfur-carrier protein]-C-terminal Gly-Gly-AMP + S-sulfanyl-L-cysteinyl-[cysteine desulfurase] + AH2 = [ThiS sulfur-carrier protein]-C-terminal-Gly-aminoethanethioate + L-cysteinyl-[cysteine desulfurase] + A + AMP + 2 H(+) [RHEA:43340]
  Location: Cytoplasm
  Evidence for the pathway: by sequence model

Pathway: thiamine diphosphate biosynthesis (cofactor biosynthesis) in Shewanella sp. (strain MR-4).
